MNXR179435: RXN-314

Reaction: all-trans-antheraxanthin + O2 + NADPH = NADP(+) + all-trans-violaxanthin
Not balanced or not checked.

The same reaction in each source database:
- ModelSEED rxn30816 (RXN-314; reac_726): NADP + Violaxanthin = NADPH + O2 + Antheraxanthin
